MNXR195180: laccase

Reaction: eugenol + O2 = Acceptor + 2 H2O
Not balanced or not checked.
Compounds:
- eugenol (MNXM3594; chebi:4917), C10H12O2, charge 0, SMILES C=CCC1=CC(OC)=C(O)C=C1
- O2 (MNXM735438; chebi:15379), O2, charge 0, SMILES O=O
- Acceptor (MNXM8975; keggC:C00028)
- H2O (WATER; mnx:WATER), H2O, charge 0, SMILES [H]O[H]
EC numbers: 1.10.3.2 (laccase)

The same reaction in each source database:
- SABIO-RK 15796: O2 + Eugenol = 2 H2O + Oxidized donor
